MNXR153295: L-cysteine:tRNA(Cys) ligase (AMP-forming)

Reaction: diphosphate (MNXM11) + AMP (MNXM728294) + L-Cysteinyl-tRNA(Cys) (MNXM729657) = a tRNACys (MNXM162355) + ATP (MNXM3) + L-cysteine (MNXM738068)
Not balanced or not checked.
Compounds:
- diphosphate (MNXM11; chebi:33019), HO7P2, charge -3, SMILES [H]OP(=O)([O-])OP(=O)([O-])[O-]
- AMP (MNXM728294; chebi:456215), C10H12N5O7P, charge -2, SMILES NC1=NC=NC2=C1N=CN2[C@@H]1O[C@H](COP(=O)([O-])[O-])[C@@H](O)[C@H]1O
- L-Cysteinyl-tRNA(Cys) (MNXM729657; keggC:C03125), C23H34N6O17P2S*2, charge 0, SMILES [*][C@@H]1O[C@H](CO)[C@@H](OP(=O)(O)OC[C@H]2O[C@@H]([*])[C@H](O)[C@@H]2OP(=O)(O)OC[C@H]2O[C@@H](N3C=NC4=C3N=CN=C4N)[C@H](OC(=O)[C@@H](N)CS)[C@@H]2O)[C@H]1O
- a tRNACys (MNXM162355; metacycM:CYS-tRNAs), C28H34N11O21P3*, charge -3, SMILES [*]OP(=O)([O-])OC[C@H]1O[C@@H](N2C=CC(N)=NC2=O)[C@H](O)[C@@H]1OP(=O)([O-])OC[C@H]1O[C@@H](N2C=CC(N)=NC2=O)[C@H](O)[C@@H]1OP(=O)([O-])OC[C@H]1O[C@@H](N2C=NC3=C(N)N=CN=C32)[C@H](O)[C@@H]1O
- ATP (MNXM3; chebi:30616), C10H12N5O13P3, charge -4, SMILES NC1=NC=NC2=C1N=CN2[C@@H]1O[C@H](COP(=O)([O-])OP(=O)([O-])OP(=O)([O-])[O-])[C@@H](O)[C@H]1O
- L-cysteine (MNXM738068; chebi:35235), C3H7NO2S, charge 0, SMILES [NH3+][C@@H](CS)C(=O)[O-]
EC numbers: 6.1.1.16 (cysteine--tRNA ligase)

The same reaction in each source database:
- KEGG R03650 (L-cysteine:tRNA(Cys) ligase (AMP-forming)): ATP + L-Cysteine + tRNA(Cys) <=> AMP + Diphosphate + L-Cysteinyl-tRNA(Cys)
